A biochemical reaction

[Equation]
trans,trans-Farnesyl diphosphate + H2O <=> (+)-delta-Cadinol + Diphosphate

[Compounds]
* H2O (C00001, H2O)
* Diphosphate (C00013, H4P2O7)
* trans,trans-Farnesyl diphosphate (C00448, C15H28O7P2)
* (+)-delta-Cadinol (C22837)

The reaction described above: (2E,6E)-farnesyl-diphosphate diphosphate-lyase [(+)-delta-cadinol-forming]
KEGG reaction R13226

[Enzymes]
* (+)-delta-cadinol synthase (EC 4.2.3.212)
